Category: Medulloblastoma
Organism: Homo sapiens
Source: UniProt tissue, tissue

Members (6):
CDCA7L, INSM1, KCTD11, KCTD21, KCTD6, PDGFC